Regulated entity: Neuronal nicotinic acetylcholine receptor complex, 3xalpha4-2xbeta2
Type: complex
Organism: Homo sapiens
Identifier: SIGNOR-C593
Members: CHRNB2, CHRNA4

Curated causal relations that act on it:
acetylcholine (small molecule) up-regulates the activity of Neuronal nicotinic acetylcholine receptor complex, 3xalpha4-2xbeta2 (complex) by chemical activation.
  Evidence (PMID 25460185; Homo sapiens, neuron): Neuronal nicotinic acetylcholine receptors (nAChRs) are a heterogeneous family of pentameric ligand-gated cation channels that are expressed throughout the brain and involved in a wide range of physiological and pathophysiological processes. The nAChR subtypes share a common basic structure, but their biophysical and pharmacological properties depend on their subunit composition, which is therefore central to understanding their function in the nervous system and discovering new subtype selective drugs.The variety of subtypes in the mammalian nervous system, is mainly due to the diversity of the possible combinations of the eleven neuronal subunits (all but α8) expressed in this animal class. nAChR subtypes can be divided into two main classes: 1) αBgtx-sensitive subtypes which can be homomeric or heteromeric, and are made up of the α7, α9 and α10 subunits; and 2) αBtgx-insensitive receptors, which are heteromeric combinations of α2–6 and β2–4 subunits that bind nicotine with high affinity but not αBgtx (Fig. 1B)

nicotine (small molecule) up-regulates the activity of Neuronal nicotinic acetylcholine receptor complex, 3xalpha4-2xbeta2 (complex) by chemical activation.
  Evidence (PMID 25460185; Homo sapiens, neuron): Neuronal nicotinic acetylcholine receptors (nAChRs) are a heterogeneous family of pentameric ligand-gated cation channels that are expressed throughout the brain and involved in a wide range of physiological and pathophysiological processes. The nAChR subtypes share a common basic structure, but their biophysical and pharmacological properties depend on their subunit composition, which is therefore central to understanding their function in the nervous system and discovering new subtype selective drugs.The variety of subtypes in the mammalian nervous system, is mainly due to the diversity of the possible combinations of the eleven neuronal subunits (all but α8) expressed in this animal class. nAChR subtypes can be divided into two main classes: 1) αBgtx-sensitive subtypes which can be homomeric or heteromeric, and are made up of the α7, α9 and α10 subunits; and 2) αBtgx-insensitive receptors, which are heteromeric combinations of α2–6 and β2–4 subunits that bind nicotine with high affinity but not αBgtx (Fig. 1B)

CHRNA4 (Neuronal acetylcholine receptor subunit alpha-4) is a component of Neuronal nicotinic acetylcholine receptor complex, 3xalpha4-2xbeta2 (complex).
  Evidence (PMID 25460185; Homo sapiens, neuron): Neuronal nicotinic acetylcholine receptors (nAChRs) are a heterogeneous family of pentameric ligand-gated cation channels that are expressed throughout the brain and involved in a wide range of physiological and pathophysiological processes. The nAChR subtypes share a common basic structure, but their biophysical and pharmacological properties depend on their subunit composition, which is therefore central to understanding their function in the nervous system and discovering new subtype selective drugs.The variety of subtypes in the mammalian nervous system, is mainly due to the diversity of the possible combinations of the eleven neuronal subunits (all but α8) expressed in this animal class. nAChR subtypes can be divided into two main classes: 1) αBgtx-sensitive subtypes which can be homomeric or heteromeric, and are made up of the α7, α9 and α10 subunits; and 2) αBtgx-insensitive receptors, which are heteromeric combinations of α2–6 and β2–4 subunits that bind nicotine with high affinity but not αBgtx (Fig. 1B)

CHRNB2 (Neuronal acetylcholine receptor subunit beta-2) is a component of Neuronal nicotinic acetylcholine receptor complex, 3xalpha4-2xbeta2 (complex).
  Evidence (PMID 25460185; Homo sapiens, neuron): Neuronal nicotinic acetylcholine receptors (nAChRs) are a heterogeneous family of pentameric ligand-gated cation channels that are expressed throughout the brain and involved in a wide range of physiological and pathophysiological processes. The nAChR subtypes share a common basic structure, but their biophysical and pharmacological properties depend on their subunit composition, which is therefore central to understanding their function in the nervous system and discovering new subtype selective drugs.The variety of subtypes in the mammalian nervous system, is mainly due to the diversity of the possible combinations of the eleven neuronal subunits (all but α8) expressed in this animal class. nAChR subtypes can be divided into two main classes: 1) αBgtx-sensitive subtypes which can be homomeric or heteromeric, and are made up of the α7, α9 and α10 subunits; and 2) αBtgx-insensitive receptors, which are heteromeric combinations of α2–6 and β2–4 subunits that bind nicotine with high affinity but not αBgtx (Fig. 1B)